SEED subsystem: Thiamin biosynthesis

Thiamin pyrophosphate (vitamin B1) is an essential cofactor for several important enzymes of the carbohydrate metabolism. Many microorganisms, as well as plants and fungi, synthesize thiamin, but it is not produced by vertebrates.

--------Variant codes:-----------

1. as in E. coli. HMP synthesis pathway using ThiC, bacterial variant of HET synthesis from tyrosine (has ThiH), bacterial thiamin synthase (ThiE).

2. as in Mycobacterium tuberculosis. HMP synthesis pathway using ThiC, bacterial variant of HET synthesis from glycine (has ThiO), the thiamin synthase ThiE.

3. as in Thermotoga maritime and some Archaea. HMP synthesis pathway using ThiC, eukaryotic/archaeal pathway of the HET synthesis (THI4), the thiamin synthase ThiN.

4. as in fungi and plants. Eukaryotic HMP synthesis pathway (THI5), eukaryotic/archaeal pathway of the HET synthesis (THI4), the thiamin synthase ThiN.

5. as in some Archaea. HMP synthesis pathway using ThiC, eukaryotic/archaeal pathway of the HET synthesis (THI4), two thiamin synthases ThiE and ThiN.

6. as in Archaeoglobus fulgidus.. HMP synthesis pathway using ThiC, eukaryotic/archaeal pathway of the HET synthesis (THI4), the thiamin synthase ThiE.

7. as in some pathogenic bacteria (Haemophilus, Streptococci). HMP and HET salvage pathways instead of the de novo HMP and HET biosynthesis pathways, the thiamin synthase ThiE.

8. HMP synthesis pathway using ThiC, and the HET salvage

9. as in Brucella melitensis. HMP salvage pathway instead of the de novo HMP biosynthesis pathway, bacterial variant of HET synthesis from glycine (has ThiO), the thiamin synthase ThiE.

10. as in some obligate pathogens (Treponema spp, Strep. pyogenes). no de novo pathway, no HET and HMP salvage. Only thiamin uptake transporters.

Literature:
Thiamin biosynthesis in prokaryotes. Begley TP Archives of microbiology 1999 Apr, PMID 10382260
The structural and biochemical foundations of thiamin biosynthesis. Jurgenson CT Annual review of biochemistry 2009, PMID 19348578